Biosynthesis of Nature-Inspired Unnatural Cannabinoids
Biosynthesis of Nature-Inspired Unnatural Cannabinoids. Kevin J. H. Lim, et al. Molecules. 2021 May;26(10):2914. PMC8156804, F1

Cannabinoid biosynthetic pathway. Polyketide pathway is highlighted in red; isoprenoid pathway is highlighted in blue.

Text mining of the figure suggests these Homo sapiens genes: INPP5E
